Canonical pathway and non-canonical pathway of NFKB signaling pathway
NF-κB signaling pathway in tumor microenvironment. Yaning Cao, et al. Front Immunol. 2024;15(NA). PMC11530992, F1

Canonical pathway and non-canonical pathway of NF-κB signaling pathway. The canonical NF-κB signaling pathway is initiated by various extracellular stimuli through different receptors, including TLRs, PRRs, TNFRs, GPCRs, TCRs, and BCRs. This activation occurs through the CARD-BCL10-MALT1 (CBM) complex and TAK1, leading to the phosphorylation and activation of the IKK complex (comprising IKKγ(NEMO), IKKα, and IKKβ) specifically through the phosphorylation of IKKβ. The activated IKK complex then phosphorylates members of the inhibitor of κB (IκB) family, such as IκBα, targeting them for ubiquitin (Ub)-dependent degradation in the proteasome. This degradation process releases the Rel-A/p50 or c-Rel/p50 or p50/p50(only Rel-A/50 is shown in Figure 1), which translocates to the nucleus to regulate gene transcription. In contrast, the non-canonical pathway is activated by the members of TNFR superfamily (such as CD40, LTβR and RANK), which specifically engage NIK. NIK then phosphorylates IKKα, leading to the phosphorylation of p100 on its carboxy-terminal serine residues. The phosphorylated p100 undergoes partial degradation to p52, which then associates with REL-B and translocates to the nucleus to participate in transcription events. TLRs, TLR toll-like receptor; PRPs, pattern recognition receptors; TNFRs, tumor necrosis factor receptors; GPCRs, G protein-coupled receptors; TCRs, T cell receptors; BCRs, B cell receptors; TANK1, TGF-β-activated kinase 1; LTβR, LTB lymphotoxin β;RANK, Receptor Activator of NF-κB; NIK, NF-κB-inducing kinase

Text mining of the figure suggests these Homo sapiens genes: BCR, BCL10, MALT1, REL
